Pathway: protein lipoylation via endogenous pathway
Organism: Syntrophobacter fumaroxidans (strain DSM 10017 / MPOB)

Class: Protein modification

Sub-pathway: protein N(6)-(lipoyl)lysine from octanoyl-[acyl-carrier-protein]
Step 1 of 2: Octanoyltransferase, gene lipB (Sfum_1675), UniProt A0LIW0, EC 2.3.1.181
  octanoyl-[ACP] + L-lysyl-[protein] = N(6)-octanoyl-L-lysyl-[protein] + holo-[ACP] + H(+) [RHEA:17665]
  Location: Cytoplasm
  Evidence for the pathway: by sequence model
